MNXR177308: RXN-8754.c

Reaction: 8-Hydroxypurine (MNXM731241) + H2O (WATER) = 6,8-dihydroxypurine (MNXM740538)
Not balanced or not checked.
Compounds:
- 8-Hydroxypurine (MNXM731241; chebi:179178), C5H4N4O, charge 0, SMILES O=C1NC2=C(N=CN=C2)N1
- H2O (WATER; mnx:WATER), H2O, charge 0, SMILES [H]O[H]
- 6,8-dihydroxypurine (MNXM740538; chebi:165832), C5H4N4O2, charge 0, SMILES O=C1NC2=C(N1)C(=O)NC=N2

The same reaction in each source database:
- ModelSEED rxn25127 (RXN-8754.c): H2O + 8-hydroxypurine = 6,8-dihydroxypurine
- ModelSEED rxn30971 (RXN-8754; reac_1126): H2O + 8-hydroxypurine = 6,8-dihydroxypurine
